A KEGG ortholog group

Reactions catalysed:
- ATP + 2-Dehydro-3-deoxy-D-gluconate <=> ADP + 2-Dehydro-3-deoxy-6-phospho-D-gluconate (R01541)

Pathways:
- Pentose phosphate pathway (map00030)
- Galactose metabolism (map00052)
- Metabolic pathways (map01100)
- Microbial metabolism in diverse environments (map01120)
- Carbon metabolism (map01200)

Modules:
- Semi-phosphorylative Entner-Doudoroff pathway, gluconate => glycerate-3P (M00308)
- Galactonate degradation, De Ley-Doudoroff pathway, galactonate => glycerate-3P (M00552)

Name of this ortholog: 2-dehydro-3-deoxyglucono/galactono-kinase
KEGG ortholog K28886
Symbol: kdgK1_2
EC: 2.7.1.178, 2.7.1.58
